Olfr749 (MGI:MGI:3030583)
Organism: Mus musculus
Type: Gene Ontology causal activity model

Annotated activities:
- Or11h4 acts causally upstream of or within G protein-coupled receptor signaling pathway [sequence alignment: PMID 14611657]
- Or11h4 acts causally upstream of or within sensory perception of smell [sequence alignment: PMID 14611657]
- Or11h4 has olfactory receptor activity [sequence alignment: PMID 14611657]
Other statements:
- Or11h4 (located in membrane) [sequence alignment: PMID 14611657]